Ack1 signaling pathway in normal and cancerous cells
Shepherding AKT and Androgen Receptor by Ack1 Tyrosine Kinase. Kiran Mahajan, et al. J Cell Physiol. ;224(2):327-333. PMC3953130, F2

Ack1 signaling pathway in normal and cancerous cells. Ack1 is rapidly activated in normal and cancerous cells following RTK activation. In tumors, Ack1 gene amplification and autoactivating somatic mutations, E346K, can also lead to its activation. Ack1 phosphorylates AKT, at Tyr176 which facilitates AKT kinase activation and transcriptional suppression of FoxO-target genes, involved in cell cycle arrest, cell death, and DNA repair. Ack1-mediated AR activation is shown in the middle. Activated Ack1 phosphorylates AR at Tyr267 and Tyr363. Tyrosine phosphorylated AR translocates to the nucleus and transcribes AR-regulated genes in the absence of androgen. Regulation of the tumor suppressor, Wwox is shown to left. Activated Ack1 phosphorylates Wwox at Tyr287; Tyr287-phosphorylated Wwox is polyubiquitinated and degraded. Combined effect of Ack1 activation is cell survival and neoplasia, as seen in Ack1 transgenic mouse.

Possible Homo sapiens genes, matched automatically to the figure's text: WWOX, HK2, TMPRSS2
